MNXR164885: diacylglycerol cholinephosphotransferase

Reaction: CDP-choline + an 1-acyl-2-arachidonoyl-sn-glycerol = CMP + 1-acyl-2-(5Z,8Z,11Z,14Z-eicosatetraenoyl)-sn-glycero-3-phosphocholine
Not balanced or not checked.
Compounds:
- CDP-choline (MNXM1103046; chebi:58779), C14H25N4O11P2, charge -1, SMILES C[N+](C)(C)CCOP(=O)([O-])OP(=O)([O-])OC[C@H]1O[C@@H](N2C=CC(N)=NC2=O)[C@H](O)[C@@H]1O
- an 1-acyl-2-arachidonoyl-sn-glycerol (MNXM743720; metacycM:1-Acyl-2-Arachidonoyl-Glycerols), C24H37O5*, charge 0, SMILES [*]C(=O)OC[C@H](CO)OC(=O)CCC/C=C\C/C=C\C/C=C\C/C=C\CCCCC
- CMP (MNXM1103302; chebi:60377), C9H12N3O8P, charge -2, SMILES NC1=NC(=O)N([C@@H]2O[C@H](COP(=O)([O-])[O-])[C@@H](O)[C@H]2O)C=C1
- 1-acyl-2-(5Z,8Z,11Z,14Z-eicosatetraenoyl)-sn-glycero-3-phosphocholine (MNXM146777; chebi:75063), C29H49NO8P*, charge 0, SMILES [*]C(=O)OC[C@H](COP(=O)([O-])OCC[N+](C)(C)C)OC(=O)CCC/C=C\C/C=C\C/C=C\C/C=C\CCCCC
EC numbers: 2.7.8.2 (diacylglycerol cholinephosphotransferase)

The same reaction in each source database:
- MetaCyc RXN-20533: an 1-acyl-2-arachidonoyl-sn-glycerol + CDP-choline => a 1-acyl-2-arachidonoyl-phosphatidylcholine + CMP + H+
